OR2B2 (olfactory receptor, family 2, subfamily B, member 2)
Signalling relations curated in SPIKE. Organism: Homo sapiens.

- Member of: Olfactory receptors-F2 (family)